MNXR192712: L-arginine--[L-arginyl-carrier protein] ligase

Reaction: L-Arginyl-[pcp] + AMP = Peptidyl-carrier protein + L-arginyl-AMP
Not balanced or not checked.
EC numbers: 6.2.1.63 (L-arginine--[L-arginyl-carrier protein] ligase)

The same reaction in each source database:
- KEGG R12574: (L-Arginyl)adenylate + Peptidyl-carrier protein <=> AMP + L-Arginyl-[pcp]
